CellML model: Intercellular spiral waves of calcium

Publication: PMID 9631570

This model contains partial differentials and as such can not currently be solved by existing CellML tools.
ABSTRACT: Intercellular calcium waves have been observed in a large number of cell types, and are known to result from a variety of stimuli, including mechanical or hormonal stimulation. Recently, spiral intercellular waves of calcium have been observed in slices of hippocampal tissue. We use an existing model to study the properties of spiral intercellular calcium waves. Although intercellular spiral waves are well known in the context of cardiac muscle, due to the small value of the calcium diffusion coefficient intercellular calcium waves have fundamentally different properties. We show that homogenisation techniques give a good estimate for the plane wave speed, but do not describe spiral behaviour well. Using an expression for the effective diffusion coefficient we estimate the intercellular calcium permeability in liver. For the bistable equation, we derive an analytic estimate for the value of the intercellular permeability at which wave propagation fails. In the calcium wave model, we show numerically that the spiral period is first a decreasing, then an increasing, function of the intercellular permeability. We hypothesise that this is because the curvature of the spiral core is unimportant at low permeability, the period being approximately set instead by the speed of a plane wave along a line of coupled cells in one dimension.
The original paper reference is cited below:
Intercellular Spiral Waves of Calcium, Matthew Wilkins and James Sneyd, 1998, Journal of Theoretical Biology , 191, 299-308. PubMed ID: 9631570

Component calcium_concentration
  values: Dc = 20 micromolar micrometre2 per second
Component calcium_pump
  values: gamma = 2 flux, k_gamma = 0.1 micromolar
  j_pump = gamma * c / (k_gamma + c)
Component calcium_flux
  values: b = 0.111, k1 = 0.7 micromolar, k2 = 0.7 micromolar, k_mu = 0.7 micromolar, tau_h = 2 second, kf = 16.2 flux
  j_flux = kf * mu_p * (b + (1 - b) * c / (k1 + c)) * h
  d(h)/dtime = (k2^2 / (k2^2 + c^2) - h) / tau_h
  d(mu_p)/dtime = p / (k_mu + p)